Pathway figure: Chlorophyll and bacteriochlorophyll biosynthetic pathway
Paper: Radical S-Adenosylmethionine Enzymes. Joan B. Broderick, et al. Chem Rev. 2014 Apr 23;114(8):4229-4317. PMC4002137, F93

Caption: Chlorophyll and bacteriochlorophyll biosynthetic pathway. Involvement of radical SAM enzymes (and their respective transformation catalyzed) is bolded in red, while nonradical SAM enzyme involvement is bolded in blue.
